Organism: Homo sapiens
Source: PanglaoDB, organ

Members (17):
1. BATF3, DIO3, DKKL1, DUSP9, H19, KRT23, LAS1L, LDOC1, MBNL3, P09586, P13438, P52651, PHLDA2, PRSS8, Q99MV2, SCT, TFRC

Category: Placenta